# Multiple substrate lipid kinase, isoform CRA_a (gene FLJ10842, UniProt A4D1U5, HMDBP09438); also called SubName: Putative uncharacterized protein FLJ10842

Organism: Homo sapiens
Type: enzyme
General function: Involved in NAD+ kinase activity
Domains: DAGK_cat (PF00781)

## Associated metabolites
Adenosine triphosphate; ADP

## Gene Ontology
Function: catalytic activity; transferase activity; transferase activity, transferring phosphorus-containing groups; kinase activity; diacylglycerol kinase activity
Process: signaling; signaling pathway; cell surface receptor linked signaling pathway; g-protein coupled receptor protein signaling pathway; activation of protein kinase c activity by g-protein coupled receptor protein signaling pathway

## References
PMID 12690205, PMID 11181995